Putrescine biosynthesis via agmatine pathway in Salmonella typhimurium (strain LT2 / SGSC1412 / ATCC 700720)

Class: Amine and polyamine biosynthesis

Sub-pathway: putrescine from agmatine
Step 1 of 1: Agmatinase, gene speB (STM3078), UniProt P60656, EC 3.5.3.11
  agmatine + H2O = urea + putrescine [RHEA:13929]
  Cofactors: Mn(2+)
  Evidence for the pathway: by sequence model
